Reaction: H2O + Desacetyl cefotaxime <-> Substituted beta-amino acid (SABIO-RK)
MetaNetX Reaction: MNXR131114

Providencia stuartii: beta-lactamase (EC 3.5.2.6), bla TEM-60 (O68473). Source: Ceftazidime and aztreonam resistance in Providencia stuartii: characterization of a natural TEM-derived extended-spectrum beta-lactamase, TEM-60 (PMID 9624494).
  Desacetyl cefotaxime + H2O => Substituted beta-amino acid; rate law Michaelis-Menten; recombinant; kcat 1.1 s^-1, Km(Desacetyl cefotaxime) 2.9e-05 M, kcat/Km(Desacetyl cefotaxime) 4e+04 M^-1 s^-1